# CD81 antigen
KEGG ortholog K06508
Symbol: CD81, TAPA1, TSPAN28

Pathways
- Virion - Hepatitis viruses (map03272)
- B cell receptor signaling pathway (map04662)
- Malaria (map05144)
- Hepatitis C (map05160)

Diseases
- Common variable immunodeficiency (H00088)

Functional classification
- KEGG Orthology (KO) > Brite Hierarchies > Protein families: signaling and cellular processes > Exosome
- KEGG Orthology (KO) > Brite Hierarchies > Protein families: signaling and cellular processes > CD molecules
- Exosome > Exosomal proteins > Proteins found in most exosomes
- CD molecules > Proteins

Genes in model organisms
- Homo sapiens (human): CD81
- Mus musculus (house mouse): Cd81
- Drosophila melanogaster (fruit fly): Tsp96F
- Rattus norvegicus (rat): Cd81
- Danio rerio (zebrafish): cd81b, cd81a

References
- Oren R et al. TAPA-1, the target of an antiproliferative antibody, defines a new family of transmembrane proteins. Mol Cell Biol 10:4007-15 (1990) PMID:1695320
- Tanigawa M et al. Possible involvement of CD81 in acrosome reaction of sperm in mice. Mol Reprod Dev 75:150-5 (2008) doi:10.1002/mrd.20709
